Organism: Gorilla gorilla gorilla (Western lowland gorilla)

Member: Lactosylceramide 4-alpha-galactosyltransferase, gene A4GALT, UniProt Q9N290, EC 2.4.1.228
  a beta-D-Gal-(1->4)-beta-D-Glc-(1<->1)-Cer(d18:1(4E)) + UDP-alpha-D-galactose => a globoside Gb3Cer (d18:1(4E)) + UDP + H(+) [RHEA:11924]
  a beta-D-Gal-(1<->1')-ceramide + UDP-alpha-D-galactose => alpha-D-Gal-(1->4)-beta-D-Gal-(1<->1')-Cer + UDP + H(+) [RHEA:60044]
  a globoside Gb4Cer (d18:1(4E)) + UDP-alpha-D-galactose => a globoside NOR1 (d18:1(4E)) + UDP + H(+) [RHEA:48284]
  a beta-D-galactosyl-(1<->1')-N-acylsphing-4-enine + UDP-alpha-D-galactose => alpha-D-Gal-(1->4)-beta-D-Gal-(1<->1')-Cer(d18:1(4E)) + UDP + H(+) [RHEA:60060]
  a neolactoside nLc4Cer + UDP-alpha-D-galactose => a neolactoside IV(4)-alpha-Gal-nLc4Cer + UDP + H(+) [RHEA:84923]
  a neolactoside nLc4Cer(d18:1(4E)) + UDP-alpha-D-galactose => a neolactoside IV(4)-alpha-Gal-nLc4Cer(d18:1(4E)) + UDP + H(+) [RHEA:86959]
  Location: Golgi apparatus membrane; Single-pass type II membrane protein
  Function: Catalyzes the transfer of galactose from UDP-alpha-D-galactose in an alpha1,4 linkage to lactosylceramide/beta-D-galactosyl-(1->4)-beta-D-glucosyl-(1<->1)-ceramide(d18:1(4E)) to produce globotriaosylceramide/globoside Gb3Cer (d18:1(4E)), also known as CD77 (By similarity). Globoside Gb3Cer/CD77 is a root structure in biosynthesis pathway of neutral glycosphingolipids of the globo-series. Broadly expressed in cell membranes of immune cells and other tissues, Gb3Cer/CD77 antigen may participate in mechanisms that regulate cell-cell interactions and cell differentiation. In germinal center B cells, Gb3Cer/CD77 interacts with CD19 to drive centroblast-to-centrocyte transition, B cell receptor complex assembly and T follicular helper cell differentiation. In epithelium, Gb3Cer/CD77 regulates CDH1/E-cadherin-dependent cell-cell adhesion counteracting epithelial-to-mesenchymal transition (By similarity). Also able to transfer galactose to galactosylceramide/beta-D-Gal-(1<->1')-Cer (By similarity).
  Evidence for the pathway: by similarity

Pathway: Glycolipid biosynthesis in Gorilla gorilla gorilla (Western lowland gorilla).
